Organism: Erythrobacter litoralis (strain HTCC2594)

Sub-pathway: 1-deoxy-D-xylulose 5-phosphate from D-glyceraldehyde 3-phosphate and pyruvate
Step 1 of 1: 1-deoxy-D-xylulose-5-phosphate synthase, gene dxs (ELI_12520), UniProt Q2N6U5, EC 2.2.1.7
  D-glyceraldehyde 3-phosphate + pyruvate + H(+) = 1-deoxy-D-xylulose 5-phosphate + CO2 [RHEA:12605]
  Cofactors: Mg(2+), thiamine diphosphate
  Evidence for the pathway: by sequence model

Pathway: 1-deoxy-D-xylulose 5-phosphate biosynthesis (metabolic intermediate biosynthesis) in Erythrobacter litoralis (strain HTCC2594).
